Equation: [(3R)-hydroxybutanoate](n) + H2O = [(3R)-hydroxybutanoate](n-2) + (3R)-hydroxybutanoate dimer + H(+)
Left side:
- [(3R)-hydroxybutanoate](n): POLYMER:14464; formula HO(C4H6O2)n, charge (-1)(0)n; polymer of CHEBI:8298
- H2O [water]: CHEBI:15377; formula H2O, charge 0; SMILES O
Right side:
- [(3R)-hydroxybutanoate](n-2): POLYMER:14519; formula HO(C4H6O2)n-2, charge (-1)(0)n-2; polymer of CHEBI:8298
- (3R)-hydroxybutanoate dimer [(R)-3-[(R)-3-hydroxybutanoyloxy]butanoate]: CHEBI:10979; formula C8H13O5, charge -1; SMILES C[C@H](CC(=O)[O-])OC(=O)C[C@@H](C)O
- H(+) [hydron]: CHEBI:15378; formula H, charge 1; SMILES [H+]
Status: approved, chemically balanced.

Enzymes curated in Swiss-Prot (2 proteins, 2 organisms):
- Delftia acidovorans (Pseudomonas acidovorans) (Comamonas acidovorans): phaZCac (O05527; physiological direction left-to-right; experimental; PMID:9406404)
- Ralstonia pickettii (Burkholderia pickettii): (P12625)

Literature: PMID:11217416, PMID:10506180

Enzyme classification: EC 3.1.1.75, poly(3-hydroxybutyrate) depolymerase
Cross-references: KEGG R05118
Rhea entry RHEA:56392.
